Automatic matches of the figure's words to Homo sapiens gene names (unchecked): SCD, AHR, ASNS

Caption: Pathway analysis was performed using PathwayStudio software by importing three of the 32–up-regulated genes in our list. The key to color identification of network components is as follows: yellow, cell processes; orange, functional class; red, protein; red with blue border, genes up-regulated; red connection lines, negative regulation; green connection lines, positive regulation; grey lines, unknown regulation type.
Paper: Interplay of Genes Regulated by Estrogen and Diindolylmethane in Breast Cancer Cell Lines. Laura Mulvey, et al. Mol Med. 2007 Jan-Feb;13(1-2):69-78. PMC1869626, F2
Pathway figure: Pathway analysis was performed using PathwayStudio software by importing three of the 32–up-regulated genes in our list
